Ortholog: platelet-activating factor acetylhydrolase
KEGG ortholog K01062
Symbol: PLA2G7, PAFAH
EC: 3.1.1.47

## Reactions catalysed
  2-Acetyl-1-alkyl-sn-glycero-3-phosphocholine + H2O <=> 1-Organyl-2-lyso-sn-glycero-3-phosphocholine + Acetate (R04452)

## Pathways
  Ether lipid metabolism (map00565)
  Metabolic pathways (map01100)

## Diseases
  Asthma (H00079)

## Functional classification
  Enzymes > 3. Hydrolases > 3.1  Acting on ester bonds > 3.1.1  Carboxylic-ester hydrolases > 3.1.1.47  1-alkyl-2-acetylglycerophosphocholine esterase

## Genes in model organisms
  Homo sapiens (human): PAFAH2, PLA2G7
  Mus musculus (house mouse): Pafah2, Pla2g7
  Caenorhabditis elegans (nematode): paf-2, paf-1
  Rattus norvegicus (rat): Pla2g7, Pafah2
  Danio rerio (zebrafish): pla2g7
  Schizosaccharomyces pombe (fission yeast): plg7

## Cross-references
  GO: 0003847

## References
  Rice SQ et al. Expression, purification and characterization of a human serine-dependent phospholipase A2 with high specificity for oxidized phospholipids and platelet activating factor. Biochem J 330 ( Pt 3):1309-15 (1998) PMID:9494101
